deslorelin
Homo sapiens, Comparative Toxicogenomics Database, MeSH C066438

Interactions in context:
- 2,4-Dinitrophenol inhibits the reaction [GNRHR protein results in increased transport of deslorelin] (PMID 15212170)
- Buserelin inhibits the reaction [GNRHR protein results in increased transport of deslorelin] (PMID 15212170)
- GNRHR protein results in increased transport of deslorelin (PMID 15212170)
